Glycerophospholipid metabolism in Streptococcus agalactiae serotype V (strain ATCC BAA-611 / 2603 V/R)

Class: Membrane lipid metabolism

Member: Glycerol-3-phosphate dehydrogenase [NAD(P)+], gene gpsA (SAG0407), UniProt Q8E1E8, EC 1.1.1.94
  dihydroxyacetone phosphate + NADH + H(+) => sn-glycerol 3-phosphate + NAD(+) [RHEA:11092]
  dihydroxyacetone phosphate + NADPH + H(+) => sn-glycerol 3-phosphate + NADP(+) [RHEA:11096]
  Location: Cytoplasm
  Function: Catalyzes the reduction of the glycolytic intermediate dihydroxyacetone phosphate (DHAP) to sn-glycerol 3-phosphate (G3P), the key precursor for phospholipid synthesis.
  Evidence for the pathway: by sequence model
